Pathway: 1,4-dihydroxy-2-naphthoate biosynthesis
Organism: Bacillus cereus (strain ATCC 14579 / DSM 31 / CCUG 7414 / JCM 2152 / NBRC 15305 / NCIMB 9373 / NCTC 2599 / NRRL B-3711)

Class: Quinol/quinone metabolism

Sub-pathway: 1,4-dihydroxy-2-naphthoate from chorismate
Step 2 of 7: 2-succinyl-5-enolpyruvyl-6-hydroxy-3-cyclohexene-1-carboxylate synthase, gene menD (BC_4855), UniProt Q816H7, EC 2.2.1.9
  isochorismate + 2-oxoglutarate + H(+) = 5-enolpyruvoyl-6-hydroxy-2-succinyl-cyclohex-3-ene-1-carboxylate + CO2 [RHEA:25593]
  Cofactors: Mg(2+), Mn(2+), thiamine diphosphate
  Function: Catalyzes the thiamine diphosphate-dependent decarboxylation of 2-oxoglutarate and the subsequent addition of the resulting succinic semialdehyde-thiamine pyrophosphate anion to isochorismate to yield 2-succinyl-5-enolpyruvyl-6-hydroxy-3-cyclohexene-1-carboxylate (SEPHCHC).
  Evidence for the pathway: by sequence model
Step 5 of 7: 2-succinylbenzoate--CoA ligase, gene menE (BC_4851), UniProt Q816I1, EC 6.2.1.26
  2-succinylbenzoate + ATP + CoA = 2-succinylbenzoyl-CoA + AMP + diphosphate [RHEA:17009]
  Evidence for the pathway: by sequence model
